BRD1 (bromodomain containing 1)
Homo sapiens, CollecTRI2

Regulator class: candidate transcription cofactor
Content: signed links from curated resources and from text mining of abstracts (ExTRI2); counts in brackets are statements of an increase or a decrease

Activated targets (8):
- ADRB3 (adrenoceptor beta 3): ExTRI2; PMID 22728712
- CDKN1A (cyclin dependent kinase inhibitor 1A): ExTRI2 (4 up, 0 down); PMID 18509005, 19644018
- FASLG (Fas ligand): ExTRI2 (2 up, 0 down); PMID 18293083
- GATA1 (GATA binding protein 1): ExTRI2; PMID 21753189
- ITGAV (integrin subunit alpha V): ExTRI2; PMID 29453316
- MMP1 (matrix metallopeptidase 1): ExTRI2; PMID 30042400
- PVALB (parvalbumin): ExTRI2; PMID 30405140
- TP53 (tumor protein p53): ExTRI2; PMID 19644018

Repressed targets (8):
- MMP9 (matrix metallopeptidase 9): ExTRI2; PMID 22189182
- NOS2 (nitric oxide synthase 2): ExTRI2; PMID 22189182
- PTGS2 (prostaglandin-endoperoxide synthase 2): ExTRI2; PMID 22189182
- MMP3 (matrix metallopeptidase 3): ExTRI2; PMID 30042400
- CD8A (CD8 subunit alpha): ExTRI2 (2 up, 1 down); PMID 25519988
- TNF (tumor necrosis factor): ExTRI2 (1 up, 1 down); PMID 22189182, 30042400
- IL6 (interleukin 6): ExTRI2 (0 up, 2 down); PMID 22189182, 30042400
- CXCL8 (C-X-C motif chemokine ligand 8): ExTRI2; PMID 30042400

Targets with no sign in the literature, given a positive sign by the database's default rules (8):
- CACNB2 (calcium voltage-gated channel auxiliary subunit beta 2): ExTRI2; PMID 27837920
- CHRM4 (cholinergic receptor muscarinic 4): ExTRI2; PMID 27837920
- KAT7 (lysine acetyltransferase 7): ExTRI2; PMID 28334966
- PSMB2 (proteasome 20S subunit beta 2): IntAct; PMID 27142060
- UTP25 (UTP25 small subunit processome component): IntAct; PMID 27142060
- WDR7 (WD repeat domain 7): IntAct; PMID 27142060
- ZC3H15 (zinc finger CCCH-type containing 15): IntAct; PMID 27142060
- ZNF226 (zinc finger protein 226): IntAct; PMID 27142060
